Text mining of the figure suggests these Homo sapiens genes: CD14, TLR4, MYD88, FFAR2, IL1B

Caption: Schematic diagram of the “gut-blood-retina” regulatory mechanism. Poor microecological intestinal regulation of disease status (pathogenic bacteria↑/probiotic bacteria↓) leads to a weakening of intestinal barrier function, and intestinal hyperpermeability induces the entry of harmful metabolites, such as LPS and BCAA, into the bloodstream through the portal vein, and reduces beneficial metabolites, such as SCFAs and BAs. LPS regulates the expression of VEGF and pro-inflammatory factors (TNF-α, IL-6) by signaling TLR4/NF-κB. BCAAs enter retinal cells via the amino acid transporter (LAT1) in retinal cells, activating the mTORC1 pathway to stimulate insulin resistance, inflammation, ROS production and mitochondrial dysfunction, resulting in reduced cell activity. SCFAs increase GLP-1 secretion through FFARs and inhibit ROS-induced pro-inflammatory factors and VEGF expression. BAs improve mitochondrial function through TGR5/FXR receptor function, as well as inhibition of inflammatory responses and anti-angiogenesis. While the above gut microbial and metabolite disorders ultimately lead to BRB disruption, vascular leakage and neovascularization, DP address this process through a triple mechanism: (1) modification of GM composition and reduction of LPS and BCAAs biosynthesis; (2) improve intestinal barrier (tight junction proteins↑, sIgA↑) and prevent enterotoxin penetration into the bloodstream; (3) metabolic remodeling: promoting the production of SCFAs (FFAR2/3↑), activation of the SCFA-GPCR41/43 pathway to improve endothelial function; Positive regulation of the catabolic BCAAs enzymes (BCATs, BCKDH), inhibiting the over-activation of mTORC1; Regulate BAs metabolism (TGR5↑), stimulate polarization of M2 macrophages and reduce phagocytic activity and inflammatory response. In addition, DP can regulate endothelial energy metabolism via the fatty acid/VEGF-B/VEGFR1 axis, thus providing a new target for anti-angiogenic treatment (↑increase; ↓decrease)
Paper: Inhibition of retinal neovascularization by Dendrobium polysaccharides: a review. Dan Liu, et al. Front Pharmacol. 2025;16(NA). PMC12256514, F3
Pathway figure: “gut-blood-retina” regulatory mechanism
